Reaction: a 1,2-diacyl-sn-glycero-3-phospho-L-serine + CoA = an acyl-CoA + a 1-acyl-sn-glycero-3-phospho-L-serine
Not balanced or not checked.

The same reaction in each source database:
- Rhea: a 1-acyl-sn-glycero-3-phospho-L-serine + an acyl-CoA = a 1,2-diacyl-sn-glycero-3-phospho-L-serine + CoA

Names: 1-acylglycerophosphoserine O-acyltransferase
EC numbers: 2.3.1.n6 (1-acylglycerophosphoserine O-acyltransferase)
Source identifiers: Rhea 33191
MetaNetX MNXR166839
